MNXR183237: reaction in the MetaNetX namespace

Reaction: phosphatidylethanolamine (MNXM115) + (GlcN)1(Ino(acyl)-P)1(Man)3(EtN)1(P)1 (MNXM174060) = (GlcN)1(Ino(acyl)-P)1(Man)3(EtN)2(P)2 (MNXM174061) + 1,2-Diacyl-sn-glycerol (MNXM738571)
Not balanced or not checked.
Compounds:
- phosphatidylethanolamine (MNXM115; chebi:16038), C7H12NO8P*2, charge 0, SMILES [*]C(=O)OCC(COP(=O)(O)OCCN)OC([*])=O
- (GlcN)1(Ino(acyl)-P)1(Man)3(EtN)1(P)1 (MNXM174060; seedM:cpd21603)
- (GlcN)1(Ino(acyl)-P)1(Man)3(EtN)2(P)2 (MNXM174061; seedM:cpd21736)
- 1,2-Diacyl-sn-glycerol (MNXM738571; seedM:cpd11423), C5H6O5*2, charge 0, SMILES [*]C(=O)OCC(CO)OC([*])=O

The same reaction in each source database:
- ModelSEED rxn39885: Phosphatidylethanolamine + (GlcN)1(Ino(acyl)-P)1(Man)3(EtN)1(P)1 = 1,2-Diacyl-sn-glycerol + (GlcN)1(Ino(acyl)-P)1(Man)3(EtN)2(P)2
